Structure of the ELTD1 receptor
Epidermal growth factor, latrophilin, and seven transmembrane domain-containing protein 1 marker, a novel angiogenesis marker. Florentina Serban, et al. Onco Targets Ther. 2015;8:3767-3774. PMC4689259, Figure 1

Structure of the ELTD1 receptor. The VEGF/bFGF signaling pathway has a positive effect on ELTD1 expression, while DLL4/Notch pathway determines a reduction in protein expression.–Abbreviations: ELTD1, epidermal growth factor, latrophilin, and seven transmembrane domain-containing protein 1 on chromosome 1; VEGF, vascular epithelial growth factor; FGF, fibroblast growth factor; DLL4, delta-like ligand 4; GPS, G-protein coupled protein hormone receptor proteolysis site.

Candidate Homo sapiens genes, from OCR of the figure and alias matching: NOTCH1, FGF20, VEGFD, VEGFC, NOTCH2, FGF21, FGF9, FGF6, FGF10, NOTCH4, NOTCH3, PGF, FGF2, VEGFB, VEGFA, FGF8, DLL4, EGF, FGF7, FGF12, FGF13, FGF16, FGF11, FGF4, FGF5, FGF19, FGF3, FGF1, FGF23, FGF18, FGF22, FGF14, FGF17
